Malonyl-CoA biosynthesis in Chloroflexus aurantiacus (strain ATCC 29364 / DSM 637 / Y-400-fl)

Class: Lipid metabolism

Sub-pathway: malonyl-CoA from acetyl-CoA
Step 1 of 1: Acetyl-coenzyme A carboxylase carboxyl transferase subunit beta, gene accD (Chy400_1787), UniProt B9LE80, EC 2.1.3.15
  N(6)-carboxybiotinyl-L-lysyl-[protein] + acetyl-CoA = N(6)-biotinyl-L-lysyl-[protein] + malonyl-CoA [RHEA:54728]
  Cofactors: Zn(2+)
  Location: Cytoplasm
  Function: Component of the acetyl coenzyme A carboxylase (ACC) complex. Biotin carboxylase (BC) catalyzes the carboxylation of biotin on its carrier protein (BCCP) and then the CO(2) group is transferred by the transcarboxylase to acetyl-CoA to form malonyl-CoA.
  Evidence for the pathway: by sequence model
